Reaction: UTP + Glycerol <-> UDP + sn-Glycerol 3-phosphate (SABIO-RK)

Cucumis sativus: glycerol kinase (EC 2.7.1.30), A0A0A0KA32. Source: Glycerol metabolism in higher plants: glycerol kinase (PMID 3032191).
  Glycerol + UTP => sn-Glycerol 3-phosphate + UDP; tissue radicle; cofactor Mg2+; rate law Sequential; 37 °C; concentration(unknown compound) 1.2 mg/ml, Vmax 6.667e-13 ± 1.667e-13 mol/s, concentration(Mg2+) 0.004 M, concentration(Glycerol) 0.0001 M, Km(UTP) 0.00062 ± 9e-05 M